KLF7: pathway-derived functional interactions
Reactome functional interaction network. Organism: Homo sapiens.

KLF7 is acted on by [expression control] EP300, SRF.